a hydroperoxyeicosatetraenoate (cpd40066) in ModelSEED biochemistry

Synonyms: HPETE anions; hydroperoxyeicosatetraenoate; hydroperoxyeicosatetraenoates

ChEBI 59720

Consumed in:
- a hydroperoxyeicosatetraenoate <=> H2O + Oxoicosatetraenoates (rxn53920)
- a hydroperoxyeicosatetraenoate <=> a hydroxy-epoxy-eicosatetraenoate (rxn53921)